Organism: Homo sapiens
Source: CORUM
Cell line: Sf9 cells
Purification: coimmunoprecipitation
Reference: PMID 25733868

Subunits (3):
- GNAI1 (G protein subunit alpha i1): Guanine nucleotide-binding protein G(i) subunit alpha-1
- GNB5 (G protein subunit beta 5): Guanine nucleotide-binding protein subunit beta-5
- GNG13 (G protein subunit gamma 13): Guanine nucleotide-binding protein G(I)/G(S)/G(O) subunit gamma-13

Complex: Heterotrimeric G protein complex (GNAI1, GNB5, GNG13)
Synonyms: GNAI1-GNB5-GNG13 complex; G protein alpha-beta-gamma trimer; G-protein alphai1-beta5-gamma13 complex
Functions: heterotrimeric G-protein complex; signal transduction; regulation of G protein-coupled receptor signaling pathway
